Ligand: A2ANF0
Organism: Mus musculus

Receptors in cell-cell communication lists:
1. Adra2a (Alpha-2A adrenergic receptor): listed by OmniPath ligrecextra; PMID 32196115
2. G5E8D5: listed by OmniPath ligrecextra; PMID 32196115
3. Mtnr1a (Melatonin receptor type 1A): listed by OmniPath ligrecextra; PMID 32196115
4. Oprd1 (Delta-type opioid receptor): listed by OmniPath ligrecextra; stimulation; PMID 9686407, 8624732
5. Oprk1 (Kappa-type opioid receptor): listed by OmniPath ligrecextra; stimulation; PMID 1967312, 7624359, 7869844, 9262330, 8170987, 9686407, 39009835, 36638794, 37285260, 17503481
6. Oprl1 (Nociceptin receptor): listed by OmniPath ligrecextra
7. Oprm1 (Mu-type opioid receptor): listed by OmniPath ligrecextra; stimulation; PMID 9686407, 9689128